Caption: The Immune Deficiency (IMD) pathway responds to DAP-type peptidoglycan (DAP-PGN) from mostly Gram-negative bacteria. DAP-type PGNs are recognized by transmembrane peptidoglycan-recognition proteins (PGRPs), leading to the translocation of the nuclear factor (NF)-κB-like factor, Relish, to the nucleus and upregulation of antimicrobial peptides (AMPs) []. AMPs are small cationic, amphipathic peptides that kill invading microbes by disrupting the pathogen membrane []. The Toll pathway responds to lysine-type peptidoglycan from Gram-positive bacteria and β-glucans from fungi. Recognition leads to a proteolytic cascade that cleaves the endogenous cytokine-like protein, Spätzle (Sptz). Spätzle binds to the Toll receptor, causing the translocation of NF-κB-like factor Dorsal (or Dif) to the nucleus and the expression of AMPs []. The janus kinase/signal transducer and activator of transcription (JAK/STAT) pathway responds to the endogenous cytokine unpaired (Upd) that is secreted by hemocytes in response to infection. Binding of unpaired to the Dome receptor leads to dimerization and translocation of STAT to the nucleus and production of AMPs []. The RNA interference (RNAi) pathway recognizes double-stranded RNA (dsRNA) derived from invading viruses. dsRNA is cleaved by Dicer and then loaded onto the RNA-induced silencing complex (RISC). The small interfering (siRNA)-RISC complex induces an anti-viral state by binding to complementary RNAs through base-pairing, causing cleavage and degradation of viral RNA [, ]. Excellent reviews discuss these mechanistic processes elsewhere [, , , , ].
Paper: Vector Immunity and Evolutionary Ecology: The Harmonious Dissonance. Dana K. Shaw, et al. Trends Immunol. 2018 Nov;39(11):862-873. PMC6218297, F1
Pathway figure: Arthropod immune signaling pathways
